The Bacterial/Archaeal Nanocompartment Encapsulin Shell Protein6 (BANC-SP5) Family (TC 1.S.10)

Transporter Classification Database family. Class 1: Channels/Pores; subclass 1.S: .

The Bacterial/Archaeal Nanocompartment Encapsulin Shell Protein6 (BANC-SP5) Family Encapsulin nanocompartment protein Rv1762c The system contributes to defense against oxidative stress in Mycobacterium tuberculosis (Lien et al. 2021). This nanocompartment contains the dye-decolorizing peroxidase DyP. It is important for the ability of Mtb to resist oxidative stress in low pH environments, including during infection of host cells and upon treatment with a clinically relevant antibiotic.